Metabolite–gene association network derived from pathway database mapping
Untargeted Metabolomics and Metabolite–Gene Network Analysis Predict NF-κB Inhibition in Artemisian B-Treated Triple-Negative Breast Cancer Cells. Shujun Shan, et al. Metabolites. 2026 Jun;16(6). PMC13304393, F7

Metabolite–gene association network derived from pathway database mapping. The network comprises 138 nodes (11 core metabolites, 127 genes) and 799 edges constructed based on KEGG RCLASS and RPAIR biochemical annotations. Nodes are shaped by type and colored by functional community. Edge colors represent community membership. The network topologically highlights the Apoptosis and Survival Signaling (2–2) and Kinase and Transcriptional Regulation (2–5) communities as highly connected modules

Automatic matches of the figure's words to Homo sapiens gene names (unchecked): ERO1B, SELE, ATF4, ACOX2, AIFM1, MAP3K1, FOS, TP53, BCL2, BID, MAPK1, PPARG, FABP1, PPARA, ACACB, CD36, VTN, HSD17B4, COL1A2, COQ2, FDFT1, DHCR7, CASP9, XBP1, HEXA, GLA, SLC29A3, HPD, PAH, ALPP, SLC29A4, SLC35D1, SLC35B4, SLC35A2, ST3GAL1
